enabled by RAT1 Scer
Organism: Saccharomyces cerevisiae S288C
Type: Gene Ontology causal activity model

Activities:
1. activity of RAT1 [mutant phenotype: PMID 33978753]
   is causally upstream of or within mRNA splicing, via spliceosome [mutant phenotype: PMID 33978753]

Gene products: RAT1